Pathway figure: Therapeutic strategies targeting mitochondrial oxidative stress and vascular remodeling in UAN
Paper: Mitochondrial Oxidative Stress and Vascular Remodeling in Uric Acid Nephropathy: Mechanistic Insights and Therapeutic Implications. Jiahao Liang, et al. Int J Nephrol Renovasc Dis. 2025;18(NA). PMC12493103, F5

Caption: Therapeutic strategies targeting mitochondrial oxidative stress and vascular remodeling in UAN. Mitochondria-targeted antioxidants, xanthine oxidase inhibitors, and signaling pathway modulators help preserve mitochondrial function and attenuate vascular remodeling. Key challenges for clinical translation include targeted delivery, long-term safety, and validation in randomized controlled trials
